Relations of Homo sapiens TBC1D3E in Comparative Toxicogenomics Database, through Pathway Commons

TBC1D3E is affected by 4,4'-sulfonyldiphenol [PMID 34979203]; Aflatoxin B2 alpha [PMID 30157460]; N(alpha)-methyl-L-tryptophan [PMID 31054353]; aflatoxin B1 [PMID 30157460]; benzo[a]pyrene [PMID 30157460]; benzo[e]pyrene [PMID 30157460]; methapyrilene [PMID 30157460]; methylisothiazolinone [PMID 31629900].